MNXR169297: protein O-GlcNAcase

Reaction: 3-O-(N-acetyl-beta-D-glucosaminyl)-L-seryl-[protein] (MNXM1090444) + H2O (WATER) = L-seryl-[protein] (MNXM1091328) + N-acetyl-D-glucosamine (MNXM1105935)
Not balanced or not checked.
Compounds:
- 3-O-(N-acetyl-beta-D-glucosaminyl)-L-seryl-[protein] (MNXM1090444; rheaG:12251)
- H2O (WATER; mnx:WATER), H2O, charge 0, SMILES [H]O[H]
- L-seryl-[protein] (MNXM1091328; rheaG:9863)
- N-acetyl-D-glucosamine (MNXM1105935; chebi:506227), C8H15NO6, charge 0, SMILES CC(=O)N[C@H]1C(O)O[C@H](CO)[C@@H](O)[C@@H]1O
EC numbers: 3.2.1.169 (protein O-GlcNAcase)

The same reaction in each source database:
- Rhea 48876: 3-O-(N-acetyl-beta-D-glucosaminyl)-L-seryl-[protein] + H2O = N-acetyl-D-glucosamine + L-seryl-[protein]
